Pathway figure: Metabolomic and Genomic Approach to Study Defense Induction by Nesidiocoris tenuis against Tuta absoluta and Tetranychus urticae in Tomato Plants
Paper: Metabolomic and Genomic Approach to Study Defense Induction by Nesidiocoris tenuis against Tuta absoluta and Tetranychus urticae in Tomato Plants. Nomi Sarmah, et al. Metabolites. 2022 Sep;12(9):838. PMC9504375, F5

Caption: Metabolic network of tomato leaves displaying the differences between the metabolic composition of unpunctured and N. tenuis-punctured leaves. Single-headed or double-headed arrows indicate one or two-way reactions between metabolite pools, respectively. Solid lines symbolize one-step consecutive metabolites in a biosynthetic pathway and dashed lines multi-step or not fully elucidated biosynthetic pathway sections. Three different symbols below each metabolite represent their relative abundance in N. tenuis-punctured tomato plant tissues (top, middle, and lower leaf), as compared to those in the unpunctured plants. Red upward arrow indicates increased abundance in N. tenuis-punctured compared to unpunctured. Green downward arrow indicates decreased abundance in N. tenuis-punctured, compared to unpunctured. Gray squares indicate no substantial differences in the two treatments (PT; predator (punctured)-top, CT; control-top, PM; predator-middle, CM; vs control-middle, PL; predator-lower, CL; control-lower leaves).
